An enzyme

[Reaction]
ATP + H2O + D-ribose-[ribose-binding protein][side 1] = ADP + phosphate + D-ribose[side 2] + [ribose-binding protein][side 1]

[Substrates]
ATP; H2O; D-ribose-[ribose-binding protein][side 1]

[Products]
ADP; phosphate; D-ribose[side 2]; [ribose-binding protein][side 1]

Name of this enzyme: ABC-type D-ribose transporter
EC 7.5.2.7
Class: Translocases > Catalysing the translocation of carbohydrates and their derivatives > Linked to the hydrolysis of a nucleoside triphosphate
Systematic name: ATP phosphohydrolase (ABC-type, D-ribose-importing)
Also called: D-ribose transporting ATPase; D-ribose ABC transporter; rbsACB (gene names)

[Comment]
ATP-binding cassette (ABC) type transporter, characterized by the presence of two similar ATP-binding domains/proteins and two integral membrane domains/proteins. A bacterial enzyme that interacts with an extracytoplasmic substrate binding protein and mediates the high affinity uptake of D-ribose.

[Orthologs]
ribose transport system ATP-binding protein (rbsA, K10441): E. coli rbsA

[History]
EC 7.5.2.7 created 2019

[References]
Bell AW et al. The nucleotide sequences of the rbsD, rbsA, and rbsC genes of Escherichia coli K12. J Biol Chem 261:7652-8 (1986) PMID:3011793
Clifton MC et al. In vitro reassembly of the ribose ATP-binding cassette transporter reveals a distinct set of transport complexes. J Biol Chem 290:5555-65 (2015) PMID:25533465
